Fadrozole
Anguilla japonica, Comparative Toxicogenomics Database, MeSH D017316

Fadrozole results in decreased activity of protein:
- CYP19A1 (PMID 12568797)
